MNXR181175: alcohol dehydrogenase [NAD(P)+]

Reaction: NADH (MNXM10) + decanal (MNXM7260) = (-)-cis-carveol (MNXM6487) + NAD(+) (MNXM8)
Not balanced or not checked.
EC numbers: 1.1.1.71 (alcohol dehydrogenase [NAD(P)(+)])

The same reaction in each source database:
- ModelSEED rxn35839 (alcohol dehydrogenase [NAD(P)+]; ALCOHOL-DEHYDROGENASE-NADP+-RXN.c.metaexp.CPD-10050_CPD-8490_NAD_NADH; alcohol dehydrogenase [NAD(P)]; alcohol:NAD(P)+ oxidoreductase; aldehyde reductase (NADPH/NADH); retinal reductase): NAD + 5 H+ + (4R,6R)-cis-Carveol = NADH + Decanal
